Relations of Homo sapiens CPT1A in KEGG, through Pathway Commons
Pathway Commons derived these pairs by rule from the database's reactions. Any PMIDs belong to those reactions, and may not test the pair.

CPT1A catalyses a step that follows the step catalysed by AANAT [PMID 44, 3955080, 7551818, 7977144, 8214594, 8491807 and 32 more]; ACAA1 [PMID 9691089]; ACOT12 [PMID 44, 3955080, 6109001, 7551818, 7977144, 8214594 and 32 more]; ACOT2 [PMID 9691089, 16940157]; ACOT4 [PMID 9691089, 16940157]; ACSM5; ACSS2 [PMID 10843999, 12623130, 20056909]; AKR1B10; ALAS1 [PMID 2095458, 9691089]; ALAS2 [PMID 2095458, 9691089]; ALDH6A1; ASAH1; AWAT2 [PMID 9691089]; BAAT [PMID 44, 1988962, 3955080, 7551818, 7977144, 8214594 and 43 more]; CERS1 [PMID 9691089, 9872981]; CES5A; CHAT [PMID 44, 3955080, 7551818, 7977144, 8214594, 8491807 and 30 more]; COASY [PMID 44, 3955080, 7551818, 7977144, 8214594, 8491807 and 30 more]; DLAT [PMID 2198287, 9691089]; DLD; DLST; ELOVL6 [PMID 6361812, 8132483, 9691089, 11567032, 14598172, 18175080 and 1 more]; GCAT [PMID 9691089]; GNPAT [PMID 44, 3955080, 7551818, 7977144, 8214594, 8491807 and 31 more]; GNPNAT1 [PMID 44, 3955080, 7551818, 7977144, 8214594, 8491807 and 29 more].
CPT1A catalyses a step that follows the step catalysed by GPAT3 [PMID 9691089]; HGSNAT [PMID 9691089]; HIBCH [PMID 44, 3955080, 7551818, 7977144, 8214594, 8491807 and 31 more]; JMJD7-PLA2G4B; LPCAT2 [PMID 9691089]; LPCAT3 [PMID 9691089]; LPCAT4 [PMID 9691089]; LPGAT1 [PMID 6361812, 8132483, 14598172, 18175080, 20591710]; MBOAT1 [PMID 9691089]; MBOAT7 [PMID 6361812, 8132483, 9691089, 14598172, 18175080, 20591710]; NAGS [PMID 7126172, 9691089]; NAT1 [PMID 9691089]; NAT2 [PMID 9691089]; OGDH; OGDHL; PAFAH2; PDHB; PIGW [PMID 44, 3955080, 7551818, 7977144, 8214594, 8491807 and 29 more]; PLA2G10; PLA2G12A; PLA2G12B; PLA2G1B; PLA2G2A; PLA2G2C; PLA2G2D.
CPT1A catalyses a step that follows the step catalysed by PLA2G2E; PLA2G2F; PLA2G3; PLA2G4A; PLA2G4B; PLA2G4E; PLA2G5; PLA2G6; PLB1; PPT1; SAT2 [PMID 44, 3955080, 7551818, 7977144, 8214594, 8491807 and 30 more]; SCP2; SLC27A5 [PMID 16357361, 16868315, 17495600, 17901542]; SOAT1 [PMID 44, 3955080, 7551818, 7977144, 8214594, 8407899 and 33 more]; SPTLC1 [PMID 44, 3955080, 7551818, 7977144, 8214594, 8491807 and 30 more]; SUCLA2; SUCLG1; SUCLG2; TAFAZZIN [PMID 6361812, 8132483, 14598172, 18175080, 20591710].
CPT1A catalyses a step that precedes the step catalysed by AACS [PMID 44, 1988962, 3955080, 7061490, 7551818, 7977144 and 43 more]; AANAT; AASDHPPT [PMID 9344464, 9691089, 11286508, 11356169, 11790793, 12815048 and 3 more]; ACAA1 [PMID 6766863, 11330072, 29425493]; ACOT2; ACSM5 [PMID 29425493]; ACSS2 [PMID 44, 1988962, 3955080, 7551818, 7977144, 8214594 and 40 more]; AKR1B10; ALAS1; ALAS2; ALDH6A1 [PMID 1527093, 10947204, 29425493]; ASAH1; AWAT2 [PMID 9691089]; BAAT [PMID 44, 1988962, 3955080, 7551818, 7977144, 8214594 and 42 more]; CERS1; CES5A; COASY; DLAT; DLD [PMID 2365818, 3718468, 9621512, 29425493]; DLST; ELOVL6 [PMID 44, 3955080, 6361812, 7551818, 7977144, 8132483 and 31 more]; GCAT; GPAT3; HIBCH; JMJD7-PLA2G4B.
CPT1A catalyses a step that precedes the step catalysed by LPCAT2; LPCAT4; NAGS; OGDH; OGDHL; PAFAH2; PDHB; PIGW; PLA2G10; PLA2G12A; PLA2G12B; PLA2G1B; PLA2G2A; PLA2G2C; PLA2G2D; PLA2G2E; PLA2G2F; PLA2G3; PLA2G4A; PLA2G4B; PLA2G4E; PLA2G5; PLA2G6; PLB1; PPT1.
CPT1A catalyses a step that precedes the step catalysed by SAT2; SCP2 [PMID 10706581, 29425493]; SLC27A5 [PMID 44, 1988962, 3955080, 7551818, 7977144, 8214594 and 45 more]; SOAT1 [PMID 9020103, 9691089, 9857049]; SPTLC1; SUCLA2; SUCLG1; SUCLG2.